pre-mycofactocin (cpd38967) in ModelSEED biochemistry

formula C13H15NO3, charge 0; SMILES CC1(C)C(=O)C(=O)NC1Cc1ccc(O)cc1; InChIKey MNKCCFOQDGJSLR-UHFFFAOYSA-N

Synonyms: 5-(4-hydroxybenzyl)-4,4-dimethylpyrrolidine-2,3-dione; 5-[(4-hydroxyphenyl)methyl]-4,4-dimethylpyrrolidine-2,3-dione; PMFT; pre-mycofactocinone; premycofactocin

MetaCyc CPD-22872; ChEBI 150862

Formed in:
- H2O + O2 + 3-amino-5-[(4-hydroxyphenyl)methyl]-4,4-dimethyl-2-pyrrolidin-2-one => NH3 + H2O2 + pre-mycofactocin (rxn55879)
Consumed in:
- NH3 + pre-mycofactocin => H2O + H+ + 5-[(4-hydroxyphenyl)methyl]-3-imino-4,4-dimethylpyrrolidin-2-one (rxn55881)
- UDP-glucose + pre-mycofactocin => UDP + H+ + MFT-1 (rxn59068)